Sodium Selenite
Mus spretus, Comparative Toxicogenomics Database, MeSH D018038

Interactions in context:
- Sodium Selenite inhibits the reaction [Dichlorodiphenyl Dichloroethylene results in decreased expression of KRT71 protein] (PMID 29481894)
- Sodium Selenite inhibits the reaction [Dichlorodiphenyl Dichloroethylene results in increased expression of MUP1 protein] (PMID 29481894)
- Sodium Selenite inhibits the reaction [Dichlorodiphenyl Dichloroethylene results in increased expression of PDIA6 protein] (PMID 29481894)

Effects on cell and tissue processes:
- Sodium Selenite inhibits the reaction [Dichlorodiphenyl Dichloroethylene results in decreased glutathione peroxidase activity], in Liver (PMID 29481894)
- Sodium Selenite inhibits the reaction [Dichlorodiphenyl Dichloroethylene results in increased lactate dehydrogenase activity], in Liver (PMID 29481894)
- Sodium Selenite inhibits the reaction [Dichlorodiphenyl Dichloroethylene results in increased lipid catabolic process], in Liver (PMID 29481894)
